Neuroprotective Function of High Glycolytic Activity in Astrocytes: Common Roles in Stroke and Neurodegenerative Diseases
Neuroprotective Function of High Glycolytic Activity in Astrocytes: Common Roles in Stroke and Neurodegenerative Diseases. Shinichi Takahashi. Int J Mol Sci. 2021 Jun;22(12):6568. PMC8234992, F1

Pathways of glucose metabolism and 14C-tracers used in quantitative metabolism. The main pathway of ATP generation from glucose in the brain, especially in neurons, depends on oxidative phosphorylation in the tricarboxylic acid (TCA) cycle. In astrocytes, however, glycolysis dominates, and glucose flux into its shunt pathway, the pentose-phosphate pathway (PPP), is five to seven times higher than in neurons. The PPP plays an important role in generating a reduced form of nicotinamide adenine dinucleotide phosphate (NADPH) from the oxidized form (NADP+). Although the oxidation of [14C] lactate or [14C] pyruvate and the production of 14CO2 is much lower (1/6–1/4) in astroglia than in neurons, astroglial [14C] glutamate oxidation is much higher, suggesting normal mitochondrial function.
